Organism: Aspergillus fumigatus A1163
Core enzymes: HR-PKS

Genes, in cluster order
- sphI (AFUB_034450; EDP52281.1; 333 aa, -): short-chain dehydrogenase/reductase SphI
- sphH (AFUB_034460; EDP52282.1; 543 aa, -): cytochrome P450 monooxygenase SphH
- sphG (AFUB_034470; EDP52283.1; 735 aa, -): transcription factor SphG
- sphF (AFUB_034480; EDP52284.1; 334 aa, +): short-chain dehydrogenase/reductase SphF
- sphE (AFUB_034490; EDP52285.1; 515 aa, -): acetyltransferase SphE
- sphD (AFUB_034500; EDP52286.1; 579 aa, +): major facilitator superfamily transporter SphD
- sphC (AFUB_034510; EDP52287.1; 325 aa, -): 2OG-Fe(II)-dependent dioxygenase SphC
- sphB (AFUB_034520; EDP52288.1; 2514 aa, -): polyketide synthase SphB
- sphA (AFUB_034530; EDP52289.1; 470 aa, +): aminotransferase SphA

References: PMID 35023724, doi:10.1021/acschembio.1c00839

The cluster makes sphingofungins (FunBGCs FBGC00555).